L-proline biosynthesis in Aliivibrio salmonicida (strain LFI1238) (Vibrio salmonicida (strain LFI1238))

Class: Amino-acid biosynthesis

Sub-pathway: L-glutamate 5-semialdehyde from L-glutamate
Step 1 of 2: Glutamate 5-kinase, gene proB (VSAL_I0977), UniProt B6EIF1, EC 2.7.2.11
  L-glutamate + ATP = L-glutamyl 5-phosphate + ADP [RHEA:14877]
  Location: Cytoplasm
  Function: Catalyzes the transfer of a phosphate group to glutamate to form L-glutamate 5-phosphate.
  Evidence for the pathway: by sequence model
